SHTN1: pathway-derived functional interactions
Reactome functional interaction network. Organism: Homo sapiens.

- SHTN1 is functionally linked, without direction, to [same complex, shared input] L1CAM.